# GTP diphosphokinase / guanosine-3',5'-bis(diphosphate) 3'-diphosphatase
KEGG ortholog K01139
Symbol: spoT
EC: 2.7.6.5, 3.1.7.2

[Reactions catalysed]
- Guanosine 3',5'-bis(diphosphate) + H2O <=> GDP + Diphosphate (R00336)
- ATP + GTP <=> AMP + Guanosine 3'-diphosphate 5'-triphosphate (R00429)

[Pathways]
- Purine metabolism (map00230)
- Metabolic pathways (map01100)

[Functional classification]
- KEGG Orthology (KO) > Brite Hierarchies > Protein families: genetic information processing > Ribosome biogenesis
- Enzymes > 2. Transferases > 2.7  Transferring phosphorus-containing groups > 2.7.6  Diphosphotransferases > 2.7.6.5  GTP diphosphokinase
- Enzymes > 3. Hydrolases > 3.1  Acting on ester bonds > 3.1.7  Diphosphoric-monoester hydrolases > 3.1.7.2  guanosine-3',5'-bis(diphosphate) 3'-diphosphatase
- Ribosome biogenesis > Prokaryotic type > Other maturation factors

[Genes in model organisms]
- Homo sapiens (human): HDDC3
- Escherichia coli K-12 MG1655: spoT
- Bacillus subtilis subsp. subtilis 168: relA
- Mycobacterium tuberculosis H37Rv: relA
- Pseudomonas aeruginosa PAO1: spoT
- Synechocystis sp. PCC 6803: spoT

[Cross-references]
- COG: COG0317
- GO: 0008728 0008893

[References]
- Wout P et al. The Escherichia coli GTPase CgtAE cofractionates with the 50S ribosomal subunit and interacts with SpoT, a ppGpp synthetase/hydrolase. J Bacteriol 186:5249-57 (2004) doi:10.1128/JB.186.16.5249-5257.2004
- Boehm A et al. Second messenger signalling governs Escherichia coli biofilm induction upon ribosomal stress. Mol Microbiol 72:1500-16 (2009) doi:10.1111/j.1365-2958.2009.06739.x
